Fatty acid biosynthesis in Nitratidesulfovibrio vulgaris (strain ATCC 29579 / DSM 644 / CCUG 34227 / NCIMB 8303 / VKM B-1760 / Hildenborough) (Desulfovibrio vulgaris)

Class: Lipid metabolism

Member: Acyl carrier protein, gene acpP (DVU_1205), UniProt Q72CS8
  Location: Cytoplasm
  Function: Carrier of the growing fatty acid chain in fatty acid biosynthesis.
  Evidence for the pathway: by sequence model
Member: Beta-ketoacyl-[acyl-carrier-protein] synthase III, gene fabH (DVU_1207), UniProt Q72CS6, EC 2.3.1.180
  malonyl-[ACP] + acetyl-CoA + H(+) = 3-oxobutanoyl-[ACP] + CO2 + CoA [RHEA:12080]
  Location: Cytoplasm
  Evidence for the pathway: by sequence model
